SETD3: innate immunity interactions
Curated in InnateDB. Organism: Homo sapiens.

- Phosphorylation of SETD3 by SRPK1 (phosphorylation reaction; SRPK1 as enzyme, SETD3 as enzyme target). protein kinase assay, PMID 23602568